Gla protein
KEGG compound C06246
Also called: Peptidyl-4-carboxyglutamate

Properties
* Formula: C7H8N2O6R2

Reactions
* Gla protein + Vitamin K1 epoxide + H2O <=> Gla protein precursor + Phylloquinol + CO2 + Oxygen (R05144, EC 4.1.1.90)
* 2,3-Epoxymenaquinone + Gla protein + H2O <=> Menaquinol + Gla protein precursor + CO2 + Oxygen (R09991, EC 4.1.1.90)

Comment
* Generic compound in reaction hierarchy
* Gla = gamma-carboxyglutamate

Cross-references
* PubChem: 8485
* ChEBI: 5366
